Regulon: RhaR regulon
Organism: Enterobacter sp. 638
Source: RegPrecise 3
Regulator type: Transcription factor
Regulation mode: activator
Size: 2 genes in 1 operons
Method: comparative genomics reconstruction; positions are relative to the first gene's start codon
Biological process: Rhamnose utilization
Effector: Rhamnose
Regulator family: AraC
Regulator locus tag: Ent638_4065
Regulog: RhaR - Enterobacteriales

Regulated operons:
Operon rhaS-rhaR
  Site: TTCTTAAAAATCCGACA-(17)-TGTCGAAAATTGAAGGT at -108 (score 10.6)
  rhaS (Ent638_4066): L-rhamnose operon transcriptional activator RhaS, AraC family
  rhaR (Ent638_4065): L-rhamnose operon transcriptional activator RhaR, AraC family
